MNXR106018: Major Facilitator(MFS)

Reaction: propanoate (MNXM1094052) [side 1] + formate (MNXM39) [side 2] = propanoate (MNXM1094052) [side 2] + formate (MNXM39) [side 1]
Mass and charge balanced. Transport between compartments.
EC numbers: 2.A.1.13.1

The same reaction in each source database:
- BiGG r2116 (Major Facilitator(MFS)): Formate [cytosol] + Propionate (n-C3:0) [extracellular] = Propionate (n-C3:0) [cytosol] + Formate [extracellular]
- VMH r2116: Propionate [cytosol] + Formate [extracellular] => Formate [cytosol] + Propionate [extracellular]
